Regulon: SPy1285 regulon
Species: Streptococcus mutans UA159
Database: RegPrecise 3
Biological process: Transport
Regulator family: GntR/Others
Regulator locus tag: SMU.1193
Regulog: SPy1285 - Streptococcaceae
Regulator type: Transcription factor
Regulation mode: repressor
Size: 8 genes in 3 operons
Method: comparative genomics reconstruction; positions are relative to the first gene's start codon

Regulated operons:
- SPy1285-SPy1286-SPy1287. Site: TTGTATTATATATATAACACAA at -52 (score 6.6). Genes: SPy1285 (SMU.1193): Predicted transcriptional regulator, GntR family; SPy1286 (SMU.1194): Predicted ABC transporter, ATP-binding protein 1; SPy1287 (SMU.1195): Predicted ABC transporter, ATP-binding protein 2.
- SAG0280-SAG0281. Site: TTGTATGATTTCAGTAGTATAA at -46 (score 5.4). Genes: SAG0280 (SMU.1041): ABC-type multidrug transport system, ATPase component; SAG0281 (SMU.1042): ABC transporter permease protein.
- SPy0836-SPy0837-SPy0838. Site: TTGTATTATAGCCTTAAGACAA at -112 (score 5.9). Genes: SPy0836 (SMU.862): Predicted ABC transporter, periplasmic protein; SPy0837 (SMU.863): Predicted ABC transporter, ATP-binding protein; SPy0838 (SMU.864): Predicted ABC transporter, permease protein.
